tRNA modification yeast cytoplasmic

Functional roles, each with the reactions it catalyses.

tRNA pseudouridine synthase A (EC 4.2.1.70)
  rxn00776: Uracil + ribose-5-phosphate <=> H2O + Pseudouridine 5'-phosphate
Cysteine desulfurase (EC 2.8.1.7)
  rxn09310: ATP + L-Tyrosine + L-Cysteine + 1-deoxy-D-xylulose5-phosphate => H2O + CO2 + PPi + AMP + L-Alanine + H+ + 4-Methyl-5--2-phosphoethyl-thiazole + 4-Hydroxy-benzylalcohol
tRNA (Guanine37-N1) -methyltransferase (EC 2.1.1.31)
  rxn13784: (nothing) <=> RNA transcription

Class: RNA Metabolism > RNA processing and modification